Zfp53 (MGI:MGI:99200)
GO-CAM causal activity model. Organism: Mus musculus.

Annotated activities:
- Zfp53 has protein binding; input Trim28 [PMID 10347202]